Possible Homo sapiens genes, matched automatically to the figure's text: MAPK8, NGF, JUN, MAPK9, MAP3K1, MAPK10

Caption: Hypothetical model illustrating the relationship between the Jun kinase pathway and c-Jun expression and apoptosis in sympathetic neurons. After NGF withdrawal, Jun kinase activity, c-Jun levels, and c-Jun phosphorylation increase. Expression of c-Jun protein and apoptosis are blocked by the c-Jun dominant negative mutant FLAGΔ169, which inhibits AP-1 activity. NGF withdrawal-induced death is also blocked by injection of antibodies against c-Jun but not Jun B or Jun D (). These results suggest that c-Jun activates target genes that promote apoptosis, as well as the c-jun gene itself. In other systems, JNK/SAPKs are activated by SEK1, which in turn is activated by MEKK1. Overexpression of MEKK1 in sympathetic neurons increases the level of c-Jun protein and induces apoptotic cell death, suggesting that activation of the Jun kinase pathway is sufficient to trigger apoptosis. The induction of c-Jun expression and apoptosis by MEKK1 is blocked by co-expression of the SEK1 dominant negative mutant SEKAL. However, expression of SEKAL does not block the expression of c-Jun induced by NGF withdrawal or NGF withdrawal-induced death. This might be because NGF withdrawal activates a JNKKK and JNKK that cannot be inhibited by SEKAL (a pathway parallel to MEKK1 and SEK1 that would activate JNK/SAPKs) or because the expression of c-Jun and apoptosis do not require Jun kinase activity and are induced by a different signaling pathway that is not affected by SEKAL (? leading to the c-jun gene). This would not be the p38 kinase pathway, because p38 is not activated in sympathetic neurons after NGF withdrawal.
Paper: Role of the Jun Kinase Pathway in the Regulation of c-Jun Expression and Apoptosis in Sympathetic Neurons. Andreas Eilers, et al. J Neurosci. 1998 Mar 1;18(5):1713-1724. PMC6792616, F8
Pathway figure: Hypothetical model illustrating the relationship between the Jun kinase pathway and c-Jun expression and apoptosis in sympathetic neurons
